Pathway figure: Crosstalk between ferroptosis and neuroinflammation in the pathogenesis of AD
Paper: Ferroptosis-immune crosstalk in CNS diseases: mechanisms and translational insights. Lili Li, et al. Front Immunol. 2026 Apr 30;17(NA). PMC13171374, F3
Possible Homo sapiens genes, matched automatically to the figure's text: TNF, C4B, CD4, APC, ACLY, STAT3, FASN, ACSL3, GPX4, LPO, HMGB1, CX3CR1

Caption: The crosstalk between ferroptosis and neuroinflammation in the pathogenesis of AD. (A) Above the figure is an overview diagram showing the interactions between central immune cells and peripheral immune cells in AD. Below, the focus is on the interaction relationships among neurons, astrocytes and microglia. (B) In microglial cells, Aβ and neuronal debris activate the NF-κB pathway, leading to the secretion of TNF-α, IL-1β and C1q. TNF-α and IL-1β binds to the surface receptors of neurons, promoting the synthesis of NO and ROS, increasing the synthesis of iron transport proteins DMT1 and TfR1, and causing iron overload and ferroptosis in neurons. Furthermore, in the context of AD, microglia cells exhibit iron accumulation, yet they possess strong resistance to ferroptosis. Firstly, NF-κB can upregulate the expression of iNOS and inhibit iron accumulation. Secondly, activated Nrf2 promotes the synthesis of GPX4 and inhibits lipid peroxidation. Thirdly, the alteration in the metabolic state of microglia may lead to an increase in MUFA synthesis, thereby reducing the production of PUFA-OOH. (C) Activated by microglia, reactive astrocytes express CCL and IL-6, thereby intensifying the inflammatory response. The IL-6 secreted by astrocytes acts on neurons, which can upregulate the expression of hepcidin and thereby inhibit the iron export protein Fpn. The ROS present within astrocytes can also directly enter neurons, exacerbating the oxidative stress state. (D) Therefore, under the influence of pro-inflammatory mediators secreted by glias, excessive iron accumulation occurs in neurons and the generation of ROS intensifies, eventually leading to ferroptosis. Conversely, the cellular debris and HMGB1 released during neuronal ferroptosis will further intensify the inflammatory response of immune cells such as microglia and astrocytes, forming a ferroptosis-immune interaction loop
